Automatic matches of the figure's words to Homo sapiens gene names (unchecked): TNF, MYD88, IRF3, IFNB1

Caption: Signal crosstalk in NF-κB transcriptional regulation. (Left) An example of a simplified NF-κB signaling model wherein a pathogen is recognized by a PRR (e.g., TLR4), which (1) signals through MyD88 to (2) initiate NF-κB-mediated transcription and (3) subsequent cytokine production. (Right) A more accurate model of NF-κB signaling wherein a pathogen is recognized by a PRR (e.g., TLR4) on the surface of the cell, leading to (2) NF-κB activation via MyD88. (4) Subsequently, the pathogen is brought into a sub-cellular compartment where it is sensed by an alternate PRR (or, in the case of TLR4, the same PRR but in a new sub-cellular context) which signals through a second adaptor TRIF (5), leading to the activation of more NF-κB dimers as well as other transcription factors, such as IRF3, leading to type I IFN production, and AP-1, which is activated via the MAPK pathway. Upon translocation to the nucleus, these multiple transcription factors act to synergize or antagonize each other, more precisely tailoring the inflammatory response to the pathogen. (6) In this example, NF-κB and AP-1, each activated by multiple inputs, together produce significantly greater amounts of TNF than singly activated NF-κB on its own. (7) It should be noted that, while both MyD88 and TRIF are known to activate MAPKs, it remains unclear what their relative contributions are in regard to AP-1 activation and TNF production in the context of LPS stimulation.
Paper: NF-κB Signaling in Macrophages: Dynamics, Crosstalk, and Signal Integration. Michael G. Dorrington, et al. Front Immunol. 2019;10:705. PMC6465568, F2
Pathway figure: Signal crosstalk in NFKB transcriptional regulation
